senecionine N-oxide biosynthesis

Organisms with evidence: Estigmene acrea, Tyria jacobaeae, Apantesis nevadensis geneura
Source: MetaCyc

Identifier: PWY-6852
Pathway class: Pyrrolizidine Alkaloid Biosynthesis
Expected taxonomic range: Lepidoptera

Reaction steps:
1. senecionine + NADPH + oxygen + 2 H+ => senecionine N-oxide + NADP+ + H2O (EC 1.14.13.101; 1.14.13.101-RXN)
   enzyme: pyrrolizidine alkaloid N-oxygenase [Estigmene acrea], encoded by pno (D6CHF3)
   enzyme: senecionine N-oxygenase [Tyria jacobaeae], encoded by sno1 (Q8MP06)
   enzyme: pyrrolizidine alkaloid N-oxygenase [Apantesis nevadensis geneura], encoded by pno (D6CHF2)

Genes (2): pno, sno1
